HOXA13 (homeobox A13)
Homo sapiens, OmniPath curated transcription factor targets

Targets, with the resources that list them (2):
- CDKN2A (cyclin dependent kinase inhibitor 2A): CollecTRI, DoRothEA, HTRI, HTRIdb; PMID 19340300
- EPHA7 (EPH receptor A7): CollecTRI, ExTRI, SIGNOR; PMID 16314414, 17304517, 21829694
